EC 3.1.1.7: acetylcholinesterase (BRENDA) (part 13 of 17)

Fang, L.; Pan, Y.; Muzyka, J.L.; Zhan, C.G. Active site gating and substrate specificity of butyrylcholinesterase and acetylcholinesterase: insights from molecular dynamics simulations (2011), J. Phys. Chem. B, 115, 8797-8805.
Organisms: Homo sapiens
Protein: ACHE (P22303)
Natural substrates and products: acetylcholine + H2O -> choline + acetate
Subunits: dimer or tetramer (AChE can exist in the forms of dimer and tetramer)
Molecular weight: 250000 Da
Names used: AChE

Hung, T.M.; Dang, N.H.; Kim, J.C.; Jang, H.S.; Ryoo, S.W.; Lee, J.H.; Choi, J.S.; Bae, K.; Min, B.S. Alkaloids from roots of Stephania rotunda and their cholinesterase inhibitory activity (2010), Planta Med., 76, 1762-1764.
Organisms: Rattus norvegicus
Substrates and products: acetylthiocholine + H2O -> thiocholine + acetate
Inhibitors (-): 7,8-dihydro-[1,3]dioxolo[4,5-g]isoquinoline; isocorydine; oxoxylopine; palmatine; remerine; stepharotudine; tacrine; tetrahydropalmatine; thalifoline
IC50: 0.00017 mM for tacrine (pH and temperature not specified in the publication); 0.0104 mM for palmatine (pH and temperature not specified in the publication); 0.0184 mM for 7,8-dihydro-[1,3]dioxolo[4,5-g]isoquinoline (pH and temperature not specified in the publication); 0.0207 mM for remerine (pH and temperature not specified in the publication); 0.038 mM for stepharotudine (pH and temperature not specified in the publication); 0.0413 mM for tetrahydropalmatine (pH and temperature not specified in the publication); 0.0425 mM for oxoxylopine (pH and temperature not specified in the publication); 0.05 mM for isocorydine (IC50 above 0.05 mM, pH and temperature not specified in the publication); 0.05 mM for thalifoline (IC50 above 0.05 mM, pH and temperature not specified in the publication)
Source tissue: brain cortex
Names used: AChE

Zhou, X.; Xia, Y. Expression and characterization of recombinant Locusta migratoria manilensis acetylcholinesterase 1 in Pichia pastoris (2011), Protein Expr. Purif., 77, 62-67.
Organisms: Locusta migratoria manilensis
Substrates and products: acetylthiocholine + H2O -> thiocholine + acetate (best substrate); butyrylthiocholine + H2O -> thiocholine + butyrate (worst substrate); propionylthiocholine + H2O -> thiocholine + propionate
Inhibitors (-): 4,4'-(3-oxo-1,5-pentanediyl)bis(N-allyl-N,N-dimethylanilinium) dibromide (BW284c51); eserine sulfate
KM: 0.0248 mM for acetylthiocholine (in 100 mM phosphate buffer, pH 7.4, at 30°C)
Expression: up-regulated (maximum expression of recombinant AChE1 is achieved after 9 days of induction at 2.5% (v/v) methanol)
pH optimum: 7.4
Temperature optimum: 30 °C
Cloning: expressed in Pichia pastoris strain KM71
Purification: ammonium sulfate precipitation and nickel affinity column chromatography. The enzyme is purified 3200fold with a yield of 68%
Names used: acetylcholinesterase 1; AChE1

Herkert, N.M.; Thiermann, H.; Worek, F.; Toxicol. Lett. 206, 41-46 (2011) In vitro kinetic interactions of pyridostigmine, physostigmine and soman with erythrocyte and muscle acetylcholinesterase from different species
Organisms: Cavia porcellus, Homo sapiens, Macaca mulatta, Sus scrofa
Substrates and products: acetylcholine + H2O -> choline + acetate [Cavia porcellus, Homo sapiens, Sus scrofa, Macaca mulatta]
Inhibitors (-): soman (pyridostigmine or physostigmine pre-treatment protects a critical level of muscle AChE from inhibition by soman) [Cavia porcellus, Homo sapiens, Macaca mulatta, Sus scrofa]
Source tissue: erythrocyte [Cavia porcellus, Homo sapiens, Sus scrofa, Macaca mulatta]; intercostal muscle [Cavia porcellus, Homo sapiens, Sus scrofa, Macaca mulatta]
Names used: AChE [Cavia porcellus, Homo sapiens, Sus scrofa, Macaca mulatta]

Temeyer, K.B.; Chen, A.C. Acetylcholinesterase of Stomoxys calcitrans (L.) (Diptera: Muscidae): cDNA sequence, baculovirus expression, and biochemical properties (2012), Vet. Parasitol., 184, 92-95.
Organisms: Stomoxys calcitrans
Protein: AChE (F8QV18)
Substrates and products: acetylthiocholine + H2O -> thiocholine + acetate; butyrylthiocholine + H2O -> thiocholine + butyrate
Inhibitors (-): coroxon; eserine (i.e. physostigamine); paraoxon
IC50: 0.000005 mM for eserine (in potassium phosphate buffer (100 mM, pH 7.5), at 25°C); 0.0000064 mM for coroxon (in potassium phosphate buffer (100 mM, pH 7.5), at 25°C); 0.000195 mM for paraoxon (in potassium phosphate buffer (100 mM, pH 7.5), at 25°C)
KM: 0.0639 mM for acetylthiocholine (in potassium phosphate buffer (100 mM, pH 7.5), at 25°C); 0.0967 mM for butyrylthiocholine (in potassium phosphate buffer (100 mM, pH 7.5), at 25°C)
Source tissue: head
Subunits: x * 77573, calculated from amino acid sequence
Molecular weight: 77573 Da (x * 77573, calculated from amino acid sequence)
pI: 5.8 (calculated from amino acid sequence)
Cloning: expressed in baculovirus-infected Sf21 insect cells
Names used: AChE

Kaya, H.B.; Oezcan, B.; Sisecioglu, M.; Ozdemir, H. Purification of acetylcholinesterase by 9-amino-1,2,3,4-tetrahydroacridine from human erythrocytes (2013), Appl. Biochem. Biotechnol., 170, 198-209.
Organisms: Homo sapiens
Natural substrates and products: acetylcholine + H2O -> choline + acetate
Substrates and products: acetylthiocholine + H2O -> thiocholine + acetate
Inhibitors (-): 6-methoxytacrine (mixed competitive-uncompetitive inhibition); tacrine (i.e. 9-amino-1,2,3,4-tetrahydroacridine, mixed competitive-uncompetitive inhibition)
KM: 0.025 mM for acetylthiocholine (at pH 7.4 and 37°C)
Specific activity: 0.0146 µmol/min/mg (hemolysate, at pH 7.4 and 37°C); 9.22 µmol/min/mg (after 658fold purification, at pH 7.4 and 37°C)
Localisation: membrane
Source tissue: erythrocyte
Subunits: x * 70000, SDS-PAGE
Molecular weight: 70000 Da (x * 70000, SDS-PAGE)
pH optimum: 7.4
Temperature optimum: 37 °C (optimum temperature at optimum pH)
Purification: Sepharose 4B-L-tyrosine-tacrine affinity column chromatography
Names used: AChE

Silva, K.C.; Assis, C.R.; Oliveira, V.M.; Carvalho, L.B.; Bezerra, R.S. Kinetic and physicochemical properties of brain acetylcholinesterase from the peacock bass (Cichla ocellaris) and in vitro effect of pesticides and metal ions (2013), Aquat. Toxicol., 126, 191-197.
Organisms: Cichla ocellaris
Protein: peacock bass
Natural substrates and products: acetylcholine + H2O -> choline + acetate
Substrates and products: acetylthiocholine iodide + H2O -> thiocholine + acetate
Inhibitors (-): As3+; BW284C5 (i.e. 1,5-bis(4-allyldimethylammoniumphenyl)pentan-3-one dibromide, complete inhibition at 1 mM); carbofuran; Cd2+; chlorpyrifos; Cu2+; diazinon; dichlorvos; eserine (less than 10% residual activity ar 10 mM); Hg2+; no inhibitory effect by EDTA and tetraisopropyl diphosphoramide; neostigmine (almost complete inhibition at 0.1 mM); temephos; tetraethyl diphosphate; Zn2+
Ki: 0.00059 mM for As3+ (at pH 7.4 and 25°C); 0.00134 mM for Hg2+ (at pH 7.4 and 25°C); 0.0125 mM for Cu2+ (at pH 7.4 and 25°C); 0.0153 mM for Zn2+ (at pH 7.4 and 25°C); 0.0364 mM for Cd2+ (at pH 7.4 and 25°C)
IC50: 0.1 mM for As3+ (at pH 7.4 and 25°C); 0.22 mM for Hg2+ (at pH 7.4 and 25°C); 2.1 mM for Cu2+ (at pH 7.4 and 25°C); 2.57 mM for Zn2+ (at pH 7.4 and 25°C); 6.14 mM for Cd2+ (at pH 7.4 and 25°C)
KM: 0.769 mM for Acetylcholine (at pH 7.4 and 25°C)
Source tissue: brain
pH optimum: 8
Temperature optimum: 45 °C
Thermal stability: 25-50 °C (the enzyme retains approximately 45% activity after incubation at 50°C for 30 min and 15 min equilibration at 25°C)
Names used: AChE

Artursson, E.; Andersson, P.O.; Akfur, C.; Linusson, A.; Boerjegren, S.; Ekstroem, F. Catalytic-site conformational equilibrium in nerve-agent adducts of acetylcholinesterase: possible implications for the HI-6 antidote substrate specificity (2013), Biochem. Pharmacol., 85, 1389-1397.
Organisms: Homo sapiens, Mus musculus
Protein: Ache (P21836) [Mus musculus]
Natural substrates and products: acetylcholine + H2O -> choline + acetate [Homo sapiens, Mus musculus]
Inhibitors (-): cyclosarin [Homo sapiens, Mus musculus]; russian VX [Homo sapiens, Mus musculus]; Tabun [Homo sapiens, Mus musculus]
Source tissue: HEK-293F cell [Homo sapiens]
Names used: AChE [Homo sapiens, Mus musculus]

Sukhorukov, A.Y.; Nirvanappa, A.C.; Swamy, J.; Ioffe, S.L.; Nanjunda Swamy, S.; Basappa, S.; Rangappa, K.S. Synthesis and characterization of novel 1,2-oxazine-based small molecules that targets acetylcholinesterase (2014), Bioorg. Med. Chem. Lett., 24, 3618-3621.
Organisms: Homo sapiens
Natural substrates and products: acetylcholine + H2O -> choline + acetate
Substrates and products: acetylcholine + H2O -> choline + acetate
Inhibitors (-): 2-[(2-acetyl-6,6-dimethyl-4-phenyl-5,6-dihydro-2H-1,2-oxazin-3-yl)methyl]-1H-isoindole-1,3(2H)-dione; 2-[[(4S)-6,6-dimethyl-4-phenyl-5,6-dihydro-4H-1,2-oxazin-3-yl]methyl]-1H-isoindole-1,3(2H)-dione; dimethyl (2-acetyl-6,6-dimethyl-4-phenyl-5,6-dihydro-2H-1,2-oxazin-3-yl)propanedioate; dimethyl [(10R)-10-(4-methoxyphenyl)-7-oxa-8-azaspiro[4.5]dec-8-en-9-yl]propanedioate; dimethyl [(1S,4S,4'R)-4'-phenyl-4'H-spiro[bicyclo[2.1.1]hexane-5,5'-[1,2]oxazin]-3'-yl]propanedioate; dimethyl [(4R)-4,6,6-trimethyl-5,6-dihydro-4H-1,2-oxazin-3-yl]propanedioate; dimethyl [(4S)-4-(4-methoxyphenyl)-6,6-dimethyl-5,6-dihydro-4H-1,2-oxazin-3-yl]propanedioate; dimethyl [(9R)-9-phenyl-6-oxa-7-azaspiro[3.5]non-7-en-8-yl]propanedioate; dimethyl [2-acetyl-4-(4-chlorophenyl)-6,6-dimethyl-5,6-dihydro-2H-1,2-oxazin-3-yl]propanedioate; methyl [(10R)-10-phenyl-7-oxa-8-azaspiro[4.5]dec-8-en-9-yl]acetate; methyl [(1S,4S,4'R)-4'-phenyl-4'H-spiro[bicyclo[2.1.1]hexane-5,5'-[1,2]oxazin]-3'-yl]acetate; methyl [(4S)-4-(4-methoxyphenyl)-6,6-dimethyl-5,6-dihydro-4H-1,2-oxazin-3-yl]acetate; neostigmine
Names used: AChE
IC50 (mM): 0.0024 pH and temperature not specified in the publication Homo sapiens neostigmine 0.0025 pH and temperature not specified in the publication Homo sapiens 2-[(2-acetyl-6,6-dimethyl-4-phenyl-5,6-dihydro-2H-1,2-oxazin-3-yl)methyl]-1H-isoindole-1,3(2H)-dione 0.0063 pH and temperature not specified in the publication Homo sapiens methyl [(1S,4S,4'R)-4'-phenyl-4'H-spiro[bicyclo[2.1.1]hexane-5,5'-[1,2]oxazin]-3'-yl]acetate 0.012 pH and temperature not specified in the publication Homo sapiens dimethyl (2-acetyl-6,6-dimethyl-4-phenyl-5,6-dihydro-2H-1,2-oxazin-3-yl)propanedioate 0.01435 pH and temperature not specified in the publication Homo sapiens dimethyl (2-acetyl-6,6-dimethyl-4-phenyl-5,6-dihydro-2H-1,2-oxazin-3-yl)propanedioate 0.03512 pH and temperature not specified in the publication Homo sapiens methyl [(10R)-10-phenyl-7-oxa-8-azaspiro[4.5]dec-8-en-9-yl]acetate 0.04676 pH and temperature not specified in the publication Homo sapiens dimethyl [2-acetyl-4-(4-chlorophenyl)-6,6-dimethyl-5,6-dihydro-2H-1,2-oxazin-3-yl]propanedioate 0.06532 pH and temperature not specified in the publication Homo sapiens 2-[[(4S)-6,6-dimethyl-4-phenyl-5,6-dihydro-4H-1,2-oxazin-3-yl]methyl]-1H-isoindole-1,3(2H)-dione 0.07535 pH and temperature not specified in the publication Homo sapiens dimethyl [(9R)-9-phenyl-6-oxa-7-azaspiro[3.5]non-7-en-8-yl]propanedioate

Alpan, A.S.; Parlar, S.; Carlino, L.; Tarikogullari, A.H.; Alptuezuen, V.; Guenes, H.S. Synthesis, biological activity and molecular modeling studies on 1H-benzimidazole derivatives as acetylcholinesterase inhibitors (2013), Bioorg. Med. Chem., 21, 4928-4937.
Organisms: Electrophorus electricus, Homo sapiens
Natural substrates and products: acetylcholine + H2O -> choline + acetate [Homo sapiens, Electrophorus electricus]
Substrates and products: acetylthiocholine + H2O -> thiocholine + acetate [Homo sapiens, Electrophorus electricus]
Inhibitors (-): 2-[4-(1H-benzo[d]imidazol-2-yl)phenoxy]-N,N-diethylethanamine [Electrophorus electricus, Homo sapiens]; 2-[4-(1H-benzo[d]imidazol-2-yl)phenoxy]-N,N-dimethylethanamine [Electrophorus electricus, Homo sapiens]; 2-[4-(5(6)-chloro-1H-benzo[d]imidazol-2-yl)phenoxy]-N,N-diethylethanamine [Electrophorus electricus, Homo sapiens]; 2-[4-(5(6)-chloro-1H-benzo[d]imidazol-2-yl)phenoxy]-N,N-dimethylethanamine [Electrophorus electricus, Homo sapiens]; 2-[4-[2-(piperidin-1-yl)ethoxy]phenyl]-1H-benzo[d]-imidazole [Electrophorus electricus, Homo sapiens]; 2-[4-[2-(pyrrolidin-1-yl)ethoxy]phenyl]-1H-benzo[d]-imidazole [Electrophorus electricus, Homo sapiens]; 4-(1H-benzimidazol-2-yl)phenol [Electrophorus electricus, Homo sapiens]; 4-(5-chloro-1H-benzimidazol-2-yl)phenol [Electrophorus electricus, Homo sapiens]; 4-(5-methyl-1H-benzimidazol-2-yl)phenol [Electrophorus electricus, Homo sapiens]; 4-[2-[4-(1H-benzo[d]imidazol-2-yl)phenoxy]ethyl]morpholine [Electrophorus electricus, Homo sapiens]; 4-[2-[4-(5(6)-chloro-1H-benzo[d]imidazol-2-yl)phenoxy]ethyl]morpholine [Electrophorus electricus, Homo sapiens]; 4-[2-[4-(5(6)-methyl-1H-benzo[d]imidazol-2-yl)phenoxy]ethyl]morpholine [Electrophorus electricus, Homo sapiens]; 5(6)-chloro-2-[4-[2-(piperidin-1-yl)ethoxy]phenyl]-1H-benzo[d]imidazole [Electrophorus electricus, Homo sapiens]; 5(6)-chloro-2-[4-[2-(pyrrolidin-1-yl)ethoxy]phenyl]-1H-benzo[d]imidazole [Electrophorus electricus, Homo sapiens]; 5(6)-methyl-2-[4-[2-(piperidin-1-yl)ethoxy]phenyl]-1H-benzo[d]imidazole [Electrophorus electricus, Homo sapiens]; 5(6)-methyl-2-[4-[2-(pyrrolidin-1-yl)ethoxy]phenyl]-1H-benzo[d]imidazole [Electrophorus electricus, Homo sapiens]; N,N-diethyl-2-[4-(5(6)-methyl-1H-benzo[d]imidazol-2-yl)phenoxy]ethanamine [Electrophorus electricus, Homo sapiens]; N,N-dimethyl-2-[4-(5(6)-methyl-1H-benzo[d]imidazol-2-yl)phenoxy]ethanamine [Electrophorus electricus, Homo sapiens]; N-[2-[4-(1H-benzo[d]imidazol-2-yl)phenoxy]ethyl]-N-isopropylpropan-2-amine [Electrophorus electricus, Homo sapiens]; N-[2-[4-(5(6)-chloro-1H-benzo[d]imidazol-2-yl)phenoxy]ethyl]-N-isopropylpropan-2-amine [Electrophorus electricus, Homo sapiens]; tacrine [Electrophorus electricus, Homo sapiens]
IC50: 0.00013 mM for 5(6)-chloro-2-[4-[2-(piperidin-1-yl)ethoxy]phenyl]-1H-benzo[d]imidazole (at pH 8.0 and 20°C) [Homo sapiens]; 0.00039 mM for 5(6)-methyl-2-[4-[2-(piperidin-1-yl)ethoxy]phenyl]-1H-benzo[d]imidazole (at pH 8.0 and 20°C) [Homo sapiens]; 0.0004 mM for 5(6)-methyl-2-[4-[2-(pyrrolidin-1-yl)ethoxy]phenyl]-1H-benzo[d]imidazole (at pH 8.0 and 20°C) [Homo sapiens]; 0.00052 mM for tacrine (at pH 8.0 and 20°C) [Homo sapiens]; 0.00058 mM for N-[2-[4-(5(6)-chloro-1H-benzo[d]imidazol-2-yl)phenoxy]ethyl]-N-isopropylpropan-2-amine (at pH 8.0 and 20°C) [Electrophorus electricus]; 0.00061 mM for 5(6)-chloro-2-[4-[2-(piperidin-1-yl)ethoxy]phenyl]-1H-benzo[d]imidazole (at pH 8.0 and 20°C) [Electrophorus electricus]; 0.00075 mM for tacrine (at pH 8.0 and 20°C) [Electrophorus electricus]; 0.00084 mM for 5(6)-methyl-2-[4-[2-(piperidin-1-yl)ethoxy]phenyl]-1H-benzo[d]imidazole (at pH 8.0 and 20°C) [Electrophorus electricus]; 0.00103 mM for 2-[4-[2-(piperidin-1-yl)ethoxy]phenyl]-1H-benzo[d]-imidazole (at pH 8.0 and 20°C) [Homo sapiens]; 0.00108 mM for 2-[4-[2-(piperidin-1-yl)ethoxy]phenyl]-1H-benzo[d]-imidazole (at pH 8.0 and 20°C) [Electrophorus electricus]; 0.00119 mM for N-[2-[4-(1H-benzo[d]imidazol-2-yl)phenoxy]ethyl]-N-isopropylpropan-2-amine (at pH 8.0 and 20°C) [Electrophorus electricus]; 0.00134 mM for 5(6)-methyl-2-[4-[2-(pyrrolidin-1-yl)ethoxy]phenyl]-1H-benzo[d]imidazole (at pH 8.0 and 20°C) [Electrophorus electricus]; 0.0014 mM for 5(6)-chloro-2-[4-[2-(pyrrolidin-1-yl)ethoxy]phenyl]-1H-benzo[d]imidazole (at pH 8.0 and 20°C) [Homo sapiens]; 0.00213 mM for 2-[4-[2-(pyrrolidin-1-yl)ethoxy]phenyl]-1H-benzo[d]-imidazole (at pH 8.0 and 20°C) [Homo sapiens]; 0.00234 mM for N,N-diethyl-2-[4-(5(6)-methyl-1H-benzo[d]imidazol-2-yl)phenoxy]ethanamine (at pH 8.0 and 20°C) [Electrophorus electricus]; 0.00268 mM for 2-[4-(5(6)-chloro-1H-benzo[d]imidazol-2-yl)phenoxy]-N,N-dimethylethanamine (at pH 8.0 and 20°C) [Electrophorus electricus]; 0.00305 mM for 2-[4-[2-(pyrrolidin-1-yl)ethoxy]phenyl]-1H-benzo[d]-imidazole (at pH 8.0 and 20°C) [Electrophorus electricus]; 0.00324 mM for 5(6)-chloro-2-[4-[2-(pyrrolidin-1-yl)ethoxy]phenyl]-1H-benzo[d]imidazole (at pH 8.0 and 20°C) [Electrophorus electricus]; 0.0035 mM for 2-[4-(5(6)-chloro-1H-benzo[d]imidazol-2-yl)phenoxy]-N,N-diethylethanamine (at pH 8.0 and 20°C) [Electrophorus electricus]; 0.00368 mM for N-[2-[4-(5(6)-chloro-1H-benzo[d]imidazol-2-yl)phenoxy]ethyl]-N-isopropylpropan-2-amine (at pH 8.0 and 20°C) [Homo sapiens]; 0.00506 mM for N,N-dimethyl-2-[4-(5(6)-methyl-1H-benzo[d]imidazol-2-yl)phenoxy]ethanamine (at pH 8.0 and 20°C) [Electrophorus electricus]; 0.00802 mM for 2-[4-(5(6)-chloro-1H-benzo[d]imidazol-2-yl)phenoxy]-N,N-dimethylethanamine (at pH 8.0 and 20°C) [Homo sapiens]; 0.00875 mM for 2-[4-(5(6)-chloro-1H-benzo[d]imidazol-2-yl)phenoxy]-N,N-diethylethanamine (at pH 8.0 and 20°C) [Homo sapiens]; 0.00973 mM for 4-[2-[4-(5(6)-chloro-1H-benzo[d]imidazol-2-yl)phenoxy]ethyl]morpholine (at pH 8.0 and 20°C) [Homo sapiens]; 0.01068 mM for 2-[4-(1H-benzo[d]imidazol-2-yl)phenoxy]-N,N-dimethylethanamine (at pH 8.0 and 20°C) [Homo sapiens]; 0.01105 mM for 4-[2-[4-(5(6)-chloro-1H-benzo[d]imidazol-2-yl)phenoxy]ethyl]morpholine (at pH 8.0 and 20°C) [Electrophorus electricus]; 0.01234 mM for N,N-dimethyl-2-[4-(5(6)-methyl-1H-benzo[d]imidazol-2-yl)phenoxy]ethanamine (at pH 8.0 and 20°C) [Homo sapiens]; 0.01292 mM for 4-[2-[4-(5(6)-methyl-1H-benzo[d]imidazol-2-yl)phenoxy]ethyl]morpholine (at pH 8.0 and 20°C) [Homo sapiens]; 0.01312 mM for 2-[4-(1H-benzo[d]imidazol-2-yl)phenoxy]-N,N-dimethylethanamine (at pH 8.0 and 20°C) [Electrophorus electricus]; 0.01459 mM for 4-(5-chloro-1H-benzimidazol-2-yl)phenol (at pH 8.0 and 20°C) [Electrophorus electricus]; 0.01564 mM for 2-[4-(1H-benzo[d]imidazol-2-yl)phenoxy]-N,N-diethylethanamine (at pH 8.0 and 20°C) [Electrophorus electricus]; 0.01593 mM for 4-(5-methyl-1H-benzimidazol-2-yl)phenol (at pH 8.0 and 20°C) [Electrophorus electricus]; 0.01733 mM for 4-(1H-benzimidazol-2-yl)phenol (at pH 8.0 and 20°C) [Electrophorus electricus]
IC50: 0.01879 mM for 4-[2-[4-(1H-benzo[d]imidazol-2-yl)phenoxy]ethyl]morpholine (at pH 8.0 and 20°C) [Electrophorus electricus]; 0.02342 mM for N-[2-[4-(1H-benzo[d]imidazol-2-yl)phenoxy]ethyl]-N-isopropylpropan-2-amine (at pH 8.0 and 20°C) [Homo sapiens]; 0.05098 mM for N,N-diethyl-2-[4-(5(6)-methyl-1H-benzo[d]imidazol-2-yl)phenoxy]ethanamine (at pH 8.0 and 20°C) [Homo sapiens]; 0.1 mM for 2-[4-(1H-benzo[d]imidazol-2-yl)phenoxy]-N,N-diethylethanamine (IC50 above 0.1 mM, at pH 8.0 and 20°C) [Homo sapiens]; 0.1 mM for 4-[2-[4-(1H-benzo[d]imidazol-2-yl)phenoxy]ethyl]morpholine (IC50 above 0.1 mM, at pH 8.0 and 20°C) [Homo sapiens]; 0.1 mM for 4-[2-[4-(5(6)-methyl-1H-benzo[d]imidazol-2-yl)phenoxy]ethyl]morpholine (IC50 above 0.1 mM, at pH 8.0 and 20°C) [Electrophorus electricus]; 0.1 mM for 4-(1H-benzimidazol-2-yl)phenol (IC50 above 0.1 mM, at pH 8.0 and 20°C) [Homo sapiens]; 0.1 mM for 4-(5-methyl-1H-benzimidazol-2-yl)phenol (IC50 above 0.1 mM, at pH 8.0 and 20°C) [Homo sapiens]; 0.1 mM for 4-(5-chloro-1H-benzimidazol-2-yl)phenol (IC50 above 0.1 mM, at pH 8.0 and 20°C) [Homo sapiens]
Names used: AChE [Homo sapiens, Electrophorus electricus]

BRENDA reference 729516
Organisms: Rattus norvegicus
Natural substrates and products: acetylcholine + H2O -> choline + acetate
Source tissue: brain; caudate nucleus; hippocampus; nucleus accumbens; sensorimotor area (layers III and V)
Names used: AChE

Zha, G.; Chen, V.P.; Luk, W.K.; Zou, X.; Choi, R.C.; Tsim, K.W. Characterization of acetylcholinesterase in Hong Kong oyster (Crassostrea hongkongensis) from South China Sea (2013), Chem. Biol. Interact., 203, 277-281.
Organisms: Crassostrea hongkongensis
Protein: Hong Kong oyster
Natural substrates and products: acetylcholine + H2O -> choline + acetate
Substrates and products: acetylthiocholine + H2O -> thiocholine + acetate
Inhibitors (-): acephate; BW284c51 (complete inhibition at 0.1 mM)
IC50: 0.1412 mM for acephate (in 80 mM sodium phosphate (pH 7.4), at 37°C)
KM: 0.0531 mM for acetylthiocholine (in 80 mM sodium phosphate (pH 7.4), at 37°C)
Source tissue: gill (highest activity in gill tissue); gut; mantle (second highest activity in mantle tissue); muscle
Subunits: dimer
Application: environmental protection (the enzyme activity in the gill tissue of Crassostrea hongkongensis may be used as a biomarker in monitoring organophosphate contamination in the marine fauna of South China)
Names used: AChE

Akrami, H.; Mirjalili, B.F.; Khoobi, M.; Nadri, H.; Moradi, A.; Sakhteman, A.; Emami, S.; Foroumadi, A.; Shafiee, A. Indolinone-based acetylcholinesterase inhibitors: Synthesis, biological activity and molecular modeling (2014), Eur. J. Med. Chem., 84, 375-381.
Organisms: Electrophorus electricus
Natural substrates and products: acetylcholine + H2O -> choline + acetate
Substrates and products: acetylthiocholine + H2O -> thiocholine + acetate
Inhibitors (-): (E)-1-(2,4-dichlorobenzyl)-4-((2-oxoindolin-3-ylidene)methyl)pyridinium chloride; (E)-1-(2,6-dichlorobenzyl)-4-((2-oxoindolin-3-ylidene)methyl)pyridinium chloride; (E)-1-(2-bromobenzyl)-4-((2-oxoindolin-3-ylidene)methyl)pyridinium chloride; (E)-1-(2-chloro-6-fluorobenzyl)-4-((2-oxoindolin-3-ylidene)methyl)pyridinium chloride; (E)-1-(2-chlorobenzyl)-4-((2-oxoindolin-3-ylidene)methyl)pyridinium chloride; (E)-1-(2-fluorobenzyl)-4-((2-oxoindolin-3-ylidene)methyl)pyridinium chloride; (E)-1-(2-methylbenzyl)-4-((2-oxoindolin-3-ylidene)methyl)pyridinium chloride; (E)-1-(2-nitrobenzyl)-4-((2-oxoindolin-3-ylidene)methyl)pyridinium bromide; (E)-1-(3,4-dichlorobenzyl)-4-((2-oxoindolin-3-ylidene)methyl)pyridinium chloride; (E)-1-(3-bromobenzyl)-4-((2-oxoindolin-3-ylidene)methyl)pyridinium chloride; (E)-1-(3-chlorobenzyl)-4-((2-oxoindolin-3-ylidene)methyl)pyridinium bromide; (E)-1-(3-fluorobenzyl)-4-((2-oxoindolin-3-ylidene)methyl)pyridinium chloride; (E)-1-(3-methoxylbenzyl)-4-((2-oxoindolin-3-ylidene)methyl)pyridinium chloride; (E)-1-(3-methylbenzyl)-4-((2-oxoindolin-3-ylidene)methyl)pyridinium chloride; (E)-1-(4-bromobenzyl)-4-((2-oxoindolin-3-ylidene)methyl)pyridinium chloride; (E)-1-(4-chlorobenzyl)-4-((2-oxoindolin-3-ylidene)methyl)pyridinium chloride; (E)-1-(4-chloromethylbenzyl)-4-((2-oxoindolin-3-ylidene)methyl)pyridinium chloride; (E)-1-(4-fluorobenzyl)-4-((2-oxoindolin-3-ylidene)methyl)pyridinium chloride; (E)-1-(4-methoxybenzyl)-4-((2-oxoindolin-3-ylidene)methyl)pyridinium chloride; (E)-1-(4-nitrobenzyl)-4-((2-oxoindolin-3-ylidene)methyl)pyridinium chloride; (E)-1-(benzyl)-4-((2-oxoindolin-3-ylidene)methyl)pyridinium bromide; donepezil
IC50: 0.00000044 mM for (E)-1-(2-chlorobenzyl)-4-((2-oxoindolin-3-ylidene)methyl)pyridinium chloride (at pH 8.0 and 25°C); 0.00000125 mM for (E)-1-(2-fluorobenzyl)-4-((2-oxoindolin-3-ylidene)methyl)pyridinium chloride (at pH 8.0 and 25°C); 0.00000146 mM for (E)-1-(2-bromobenzyl)-4-((2-oxoindolin-3-ylidene)methyl)pyridinium chloride (at pH 8.0 and 25°C); 0.0000041 mM for (E)-1-(2-chloro-6-fluorobenzyl)-4-((2-oxoindolin-3-ylidene)methyl)pyridinium chloride (at pH 8.0 and 25°C); 0.0000049 mM for (E)-1-(3-chlorobenzyl)-4-((2-oxoindolin-3-ylidene)methyl)pyridinium bromide (at pH 8.0 and 25°C); 0.0000052 mM for (E)-1-(3-methylbenzyl)-4-((2-oxoindolin-3-ylidene)methyl)pyridinium chloride (at pH 8.0 and 25°C); 0.0000066 mM for (E)-1-(3-methoxylbenzyl)-4-((2-oxoindolin-3-ylidene)methyl)pyridinium chloride (at pH 8.0 and 25°C); 0.0000103 mM for (E)-1-(3-bromobenzyl)-4-((2-oxoindolin-3-ylidene)methyl)pyridinium chloride (at pH 8.0 and 25°C); 0.0000128 mM for (E)-1-(3-fluorobenzyl)-4-((2-oxoindolin-3-ylidene)methyl)pyridinium chloride (at pH 8.0 and 25°C); 0.000014 mM for donepezil (at pH 8.0 and 25°C); 0.0000153 mM for (E)-1-(2-methylbenzyl)-4-((2-oxoindolin-3-ylidene)methyl)pyridinium chloride (at pH 8.0 and 25°C); 0.000017 mM for (E)-1-(2,6-dichlorobenzyl)-4-((2-oxoindolin-3-ylidene)methyl)pyridinium chloride (at pH 8.0 and 25°C); 0.0000294 mM for (E)-1-(3,4-dichlorobenzyl)-4-((2-oxoindolin-3-ylidene)methyl)pyridinium chloride (at pH 8.0 and 25°C); 0.0000471 mM for (E)-1-(benzyl)-4-((2-oxoindolin-3-ylidene)methyl)pyridinium bromide (at pH 8.0 and 25°C); 0.0001034 mM for (E)-1-(4-chloromethylbenzyl)-4-((2-oxoindolin-3-ylidene)methyl)pyridinium chloride (at pH 8.0 and 25°C); 0.000214 mM for (E)-1-(2-nitrobenzyl)-4-((2-oxoindolin-3-ylidene)methyl)pyridinium bromide (at pH 8.0 and 25°C); 0.0002576 mM for (E)-1-(2,4-dichlorobenzyl)-4-((2-oxoindolin-3-ylidene)methyl)pyridinium chloride (at pH 8.0 and 25°C); 0.00059 mM for (E)-1-(4-chlorobenzyl)-4-((2-oxoindolin-3-ylidene)methyl)pyridinium chloride (at pH 8.0 and 25°C); 0.0006534 mM for (E)-1-(4-bromobenzyl)-4-((2-oxoindolin-3-ylidene)methyl)pyridinium chloride (at pH 8.0 and 25°C); 0.000677 mM for (E)-1-(4-fluorobenzyl)-4-((2-oxoindolin-3-ylidene)methyl)pyridinium chloride (at pH 8.0 and 25°C); 0.000677 mM for (E)-1-(4-methoxybenzyl)-4-((2-oxoindolin-3-ylidene)methyl)pyridinium chloride (at pH 8.0 and 25°C); 0.000744 mM for (E)-1-(4-nitrobenzyl)-4-((2-oxoindolin-3-ylidene)methyl)pyridinium chloride (at pH 8.0 and 25°C)
Names used: AChE

Wolkmer, P.; da Silva, C.B.; Paim, F.C.; Da Silva, A.S.; Tavares, K.C.; Lazzarotto, C.R.; Palma, H.E.; Thome, G.R.; Miletti, L.C.; Schetinger, M.R.; Lopes, S.T.; Mazzanti, C.M. Biochemistry detection of acetylcholinesterase activity in Trypanosoma evansi and possible functional correlations (2012), Exp. Parasitol., 132, 546-549.
Organisms: Trypanosoma evansi
Natural substrates and products: acetylcholine + H2O -> choline + acetate
Substrates and products: acetylthiocholine + H2O -> thiocholine + acetate
Source tissue: trypomastigote
Purification: DEA-cellulose column chromatography, and gel filtration
Names used: AChE

SantAnna, M.C.; Soares, V.d.e..M.; Seibt, K.J.; Ghisleni, G.; Rico, E.P.; Rosemberg, D.B.; de Oliveira, J.R.; Schroeder, N.; Bonan, C.D.; Bogo, M.R. Iron exposure modifies acetylcholinesterase activity in zebrafish (Danio rerio) tissues: distinct susceptibility of tissues to iron overload (2011), Fish Physiol. Biochem., 37, 573-581.
Organisms: Danio rerio
Natural substrates and products: acetylcholine + H2O -> choline + acetate
Substrates and products: acetylthiocholine + H2O -> thiocholine + acetate
Metals and ions: Iron (in vitro, iron promotes a significant increase in AChE activity in brain (52%) and liver (53%) at the higher concentration (2.6 mM). In vivo, a significant increase in enzyme activity is observed in the presence of 15 mg/l in both, brain (62%) and liver tissue (70%))
Expression: enzyme transcript levels do not significantly change in the presence of iron
Source tissue: brain; liver
Names used: AChE

de Assis, C.; Linhares, A.; Oliveira, V.; Fran็a, R.; Santos, J.; Marcuschi, M.; Maciel Carvalho, E.; Bezerra, R.; Carvalho Jr., L. Characterization of catalytic efficiency parameters of brain cholinesterases in tropical fish (2014), Fish Physiol. Biochem., 40, 1659-1668.
Organisms: Arapaima gigas, Colossoma macropomum, Oreochromis niloticus, Rachycentron canadum
Substrates and products: acetylthiocholine + H2O -> acetate + thiocholine (most efficiently hydrolyzed substrate) [Oreochromis niloticus, Colossoma macropomum, Rachycentron canadum, Arapaima gigas]; butyrylthiocholine + H2O -> butyrate + thiocholine [Oreochromis niloticus, Colossoma macropomum, Rachycentron canadum, Arapaima gigas]; propionylthiocholine + H2O -> propanoate + thiocholine [Oreochromis niloticus, Colossoma macropomum, Rachycentron canadum, Arapaima gigas]
Inhibitors (-): BW284c51 (i.e. 1,5-bis(4-allyldimethylammoniumphenyl)pentan-3-one dibromide) [Arapaima gigas, Colossoma macropomum, Oreochromis niloticus, Rachycentron canadum]; eserine [Arapaima gigas, Colossoma macropomum, Oreochromis niloticus, Rachycentron canadum]; tetraisopropyl diphosphoramide does not reach 50% inhibition in the concentration range of the assays (0.001-10 mM) [Colossoma macropomum, Oreochromis niloticus, Rachycentron canadum]; neostigmine bromide [Arapaima gigas, Colossoma macropomum, Oreochromis niloticus, Rachycentron canadum]; tetraisopropyl diphosphoramide [Arapaima gigas]
Ki: 0.0000009 mM for neostigmine bromide (in 0.5 M Tris-HCl buffer, pH 8.0, temperature not specified in the publication) [Oreochromis niloticus]; 0.000001 mM for neostigmine bromide (in 0.5 M Tris-HCl buffer, pH 8.0, temperature not specified in the publication) [Colossoma macropomum]; 0.000002 mM for neostigmine bromide (in 0.5 M Tris-HCl buffer, pH 8.0, temperature not specified in the publication) [Rachycentron canadum]; 0.0000021 mM for eserine (in 0.5 M Tris-HCl buffer, pH 8.0, temperature not specified in the publication) [Arapaima gigas]; 0.0000025 mM for eserine (in 0.5 M Tris-HCl buffer, pH 8.0, temperature not specified in the publication) [Colossoma macropomum]; 0.000004 mM for neostigmine bromide (in 0.5 M Tris-HCl buffer, pH 8.0, temperature not specified in the publication) [Arapaima gigas]; 0.0000045 mM for eserine (in 0.5 M Tris-HCl buffer, pH 8.0, temperature not specified in the publication) [Oreochromis niloticus]; 0.0000055 mM for eserine (in 0.5 M Tris-HCl buffer, pH 8.0, temperature not specified in the publication) [Rachycentron canadum]; 0.00002 mM for BW284c51 (in 0.5 M Tris-HCl buffer, pH 8.0, temperature not specified in the publication) [Oreochromis niloticus]; 0.000045 mM for BW284c51 (in 0.5 M Tris-HCl buffer, pH 8.0, temperature not specified in the publication) [Rachycentron canadum]; 0.00005 mM for BW284c51 (in 0.5 M Tris-HCl buffer, pH 8.0, temperature not specified in the publication) [Colossoma macropomum]; 0.00219 mM for BW284c51 (in 0.5 M Tris-HCl buffer, pH 8.0, temperature not specified in the publication) [Arapaima gigas]; 0.00219 mM for tetraisopropyl diphosphoramide (in 0.5 M Tris-HCl buffer, pH 8.0, temperature not specified in the publication) [Arapaima gigas]
IC50: 0.00015 mM for neostigmine bromide (in 0.5 M Tris-HCl buffer, pH 8.0, temperature not specified in the publication) [Colossoma macropomum]; 0.00016 mM for neostigmine bromide (in 0.5 M Tris-HCl buffer, pH 8.0, temperature not specified in the publication) [Oreochromis niloticus]; 0.00017 mM for neostigmine bromide (in 0.5 M Tris-HCl buffer, pH 8.0, temperature not specified in the publication) [Rachycentron canadum]; 0.00031 mM for eserine (in 0.5 M Tris-HCl buffer, pH 8.0, temperature not specified in the publication) [Arapaima gigas]; 0.000371 mM for eserine (in 0.5 M Tris-HCl buffer, pH 8.0, temperature not specified in the publication) [Colossoma macropomum]; 0.00049 mM for eserine (in 0.5 M Tris-HCl buffer, pH 8.0, temperature not specified in the publication) [Rachycentron canadum]; 0.00059 mM for neostigmine bromide (in 0.5 M Tris-HCl buffer, pH 8.0, temperature not specified in the publication) [Arapaima gigas]; 0.00076 mM for eserine (in 0.5 M Tris-HCl buffer, pH 8.0, temperature not specified in the publication) [Oreochromis niloticus]; 0.00396 mM for BW284c51 (in 0.5 M Tris-HCl buffer, pH 8.0, temperature not specified in the publication) [Rachycentron canadum]; 0.00412 mM for BW284c51 (in 0.5 M Tris-HCl buffer, pH 8.0, temperature not specified in the publication) [Oreochromis niloticus]; 0.00752 mM for BW284c51 (in 0.5 M Tris-HCl buffer, pH 8.0, temperature not specified in the publication) [Colossoma macropomum]; 0.3184 mM for BW284c51 (in 0.5 M Tris-HCl buffer, pH 8.0, temperature not specified in the publication) [Arapaima gigas]; 0.3184 mM for tetraisopropyl diphosphoramide (in 0.5 M Tris-HCl buffer, pH 8.0, temperature not specified in the publication) [Arapaima gigas]
KM: 0.39 mM for acetylthiocholine (in 0.5 M Tris-HCl buffer, pH 8.0, temperature not specified in the publication) [Oreochromis niloticus]; 0.42 mM for acetylthiocholine (in 0.5 M Tris-HCl buffer, pH 8.0, temperature not specified in the publication) [Arapaima gigas]; 0.43 mM for acetylthiocholine (in 0.5 M Tris-HCl buffer, pH 8.0, temperature not specified in the publication) [Colossoma macropomum, Rachycentron canadum]; 0.63 mM for propionylthiocholine (in 0.5 M Tris-HCl buffer, pH 8.0, temperature not specified in the publication) [Colossoma macropomum]; 1.02 mM for propionylthiocholine (in 0.5 M Tris-HCl buffer, pH 8.0, temperature not specified in the publication) [Arapaima gigas]; 1.61 mM for butyrylthiocholine (in 0.5 M Tris-HCl buffer, pH 8.0, temperature not specified in the publication) [Colossoma macropomum]; 2.24 mM for propionylthiocholine (in 0.5 M Tris-HCl buffer, pH 8.0, temperature not specified in the publication) [Rachycentron canadum]; 2.9 mM for propionylthiocholine (in 0.5 M Tris-HCl buffer, pH 8.0, temperature not specified in the publication) [Oreochromis niloticus]; 4.23 mM for butyrylthiocholine (in 0.5 M Tris-HCl buffer, pH 8.0, temperature not specified in the publication) [Rachycentron canadum]; 5.14 mM for butyrylthiocholine (in 0.5 M Tris-HCl buffer, pH 8.0, temperature not specified in the publication) [Arapaima gigas]
kcat: 1.04 s-1 for acetylthiocholine (in 0.5 M Tris-HCl buffer, pH 8.0, temperature not specified in the publication) [Arapaima gigas]; 1.29 s-1 for acetylthiocholine (in 0.5 M Tris-HCl buffer, pH 8.0, temperature not specified in the publication) [Colossoma macropomum]; 1.55 s-1 for acetylthiocholine (in 0.5 M Tris-HCl buffer, pH 8.0, temperature not specified in the publication) [Oreochromis niloticus]; 1.84 s-1 for acetylthiocholine (in 0.5 M Tris-HCl buffer, pH 8.0, temperature not specified in the publication) [Rachycentron canadum]
kcat/KM: 23000 mM-1 s-1 for acetylthiocholine (in 0.5 M Tris-HCl buffer, pH 8.0, temperature not specified in the publication) [Colossoma macropomum]; 24700 mM-1 s-1 for acetylthiocholine (in 0.5 M Tris-HCl buffer, pH 8.0, temperature not specified in the publication) [Arapaima gigas]; 39700 mM-1 s-1 for acetylthiocholine (in 0.5 M Tris-HCl buffer, pH 8.0, temperature not specified in the publication) [Oreochromis niloticus]; 42000 mM-1 s-1 for acetylthiocholine (in 0.5 M Tris-HCl buffer, pH 8.0, temperature not specified in the publication) [Rachycentron canadum]
Source tissue: brain [Oreochromis niloticus, Colossoma macropomum, Rachycentron canadum, Arapaima gigas]
Subunits: x * 252000, SDS-PAGE [Oreochromis niloticus, Colossoma macropomum]; x * 244000, SDS-PAGE [Colossoma macropomum, Rachycentron canadum]; x * 287000, SDS-PAGE [Colossoma macropomum]; x * 299000, SDS-PAGE [Colossoma macropomum, Arapaima gigas]
Molecular weight: 244000 Da (x * 244000, SDS-PAGE) [Colossoma macropomum, Rachycentron canadum]; 252000 Da (x * 252000, SDS-PAGE) [Oreochromis niloticus, Colossoma macropomum]; 287000 Da (x * 287000, SDS-PAGE) [Colossoma macropomum]; 299000 Da (x * 299000, SDS-PAGE) [Colossoma macropomum, Arapaima gigas]
Names used: AChE [Oreochromis niloticus, Colossoma macropomum, Rachycentron canadum, Arapaima gigas]